MNXR123591: trans-delta2-cis-delta21-C40:2-[acyl-carrier protein] isomerase

Reaction: a cis,cis-delta3,21-C40:2-[acp] = a trans-delta2-cis-delta21-C40:2-[acp]
Mass and charge balanced.
EC numbers: 5.3.3.14 (trans-2-decenoyl-[acyl-carrier-protein] isomerase)

The same reaction in each source database:
- MetaCyc RXN1G-53 (trans-delta2-cis-delta21-C40:2-[acyl-carrier protein] isomerase): a trans-delta2-cis-delta21-C40:2-[acp] => a cis,cis-delta3,21-C40:2-[acp]
- ModelSEED rxn26675 (trans-delta2-cis-delta21-C40:2-[acyl-carrier protein] reductase; RXN1G-53.c; trans-delta2-cis-delta21-C40:2-[acyl-carrier protein] isomerase): a trans-delta2-cis-delta21-C40:2-[acp] = a cis,cis-delta3,21-C40:2-[acp]
